Citric Acid Cycle in Thermotoga maritima MSB8
Subsystem of iLJ478, a genome-scale metabolic model of Thermotoga maritima MSB8. It holds 8 reactions and 13 genes.

1. Succinyl-CoA synthetase (ADP-forming) (SUCOAS), EC 6.2.1.5
   ATP + Coenzyme A + Succinate ⇌ ADP + Phosphate + Succinyl-CoA  (cytosol)

2. Succinate dehydrogenase (SUCD1), EC 1.3.5.1
   Flavin adenine dinucleotide oxidized + Succinate ⇌ Flavin adenine dinucleotide reduced + Fumarate  (cytosol)
   Genes: TM0427 or TM0428

3. Fumarase (FUM), EC 4.2.1.2
   Fumarate + H2O ⇌ L-Malate  (cytosol)
   Genes: TM0540 and TM0541

4. Malate dehydrogenase (MDH), EC 1.1.1.37, 1.1.1.299
   L-Malate + Nicotinamide adenine dinucleotide ⇌ H+ + Nicotinamide adenine dinucleotide - reduced + Oxaloacetate  (cytosol)
   Genes: TM1867

5. Citrate synthase (CS), EC 2.3.3.16, 2.3.3.1, 2.3.3.3
   Acetyl-CoA + H2O + Oxaloacetate → Citrate + Coenzyme A + H+  (cytosol)
   Genes: TM0290

6. Aconitate hydratase (ACONT), EC 4.2.1.3
   Citrate ⇌ Isocitrate  (cytosol)
   Genes: TM0291 and leuD

7. Isocitrate dehydrogenase (NADP) (ICDHyr), EC 1.1.1.42
   Isocitrate + Nicotinamide adenine dinucleotide phosphate ⇌ 2-Oxoglutarate + CO2 + Nicotinamide adenine dinucleotide phosphate - reduced  (cytosol)
   Genes: TM1148

8. 2-ketoglutarate ferredoxin oxidoreductase (OOR2r)
   2-Oxoglutarate + Coenzyme A + Ferredoxin (oxidized form 4:2) → CO2 + Ferredoxin (reduced form 4:2) + H+ + Succinyl-CoA  (cytosol)
   Genes: (TM1164 and TM1165) or (TM0405 and TM0406)